# acetylornithine transaminase
EC 2.6.1.11
Class: Transferases > Transferring nitrogenous groups > Transaminases
Systematic name: N2-acetyl-L-ornithine:2-oxoglutarate 5-aminotransferase
Also called: acetylornithine delta-transaminase; ACOAT; acetylornithine 5-aminotransferase; acetylornithine aminotransferase; N-acetylornithine aminotransferase; N-acetylornithine-delta-transaminase; N2-acetylornithine 5-transaminase; N2-acetyl-L-ornithine:2-oxoglutarate aminotransferase; succinylornithine aminotransferase; 2-N-acetyl-L-ornithine:2-oxoglutarate 5-aminotransferase

## Reaction
- N2-acetyl-L-ornithine + 2-oxoglutarate = N-acetyl-L-glutamate 5-semialdehyde + L-glutamate

## Reactions in KEGG
- N-Acetylornithine + 2-Oxoglutarate <=> N-Acetyl-L-glutamate 5-semialdehyde + L-Glutamate (R02283)

## Substrates
- N2-acetyl-L-ornithine; 2-oxoglutarate

## Products
- N-acetyl-L-glutamate 5-semialdehyde; L-glutamate

## Pathways
- Arginine biosynthesis (map00220)
- Metabolic pathways (map01100)
- Biosynthesis of secondary metabolites (map01110)

## Comment
- A pyridoxal-phosphate protein. Also acts on L-ornithine and N2-succinyl-L-ornithine.

## Orthologs
- acetylornithine aminotransferase (argD, K00818): budding yeast ARG8; Arabidopsis WIN1
- acetylornithine/N-succinyldiaminopimelate aminotransferase (argD, K00821): E. coli argD

## History
- EC 2.6.1.11 created 1961, modified 2004 (EC 2.6.1.69 created 1989, incorporated 2004)

## References
- ALBRECHT AM and VOGEL HJ. ACETYLORNITHINE DELTA-TRANSAMINASE. PARTIAL PURIFICATION AND REPRESSION BEHAVIOR. J Biol Chem 239:1872-6 (1964) PMID:14213368
- Vogel HJ. Path of Ornithine Synthesis in Escherichia Coli. Proc Natl Acad Sci U S A 39:578-83 (1953) PMID:16589307
- Vander Wauven C and Stalon V. Occurrence of succinyl derivatives in the catabolism of arginine in Pseudomonas cepacia. J Bacteriol 164:882-6 (1985) PMID:2865249
- Voellmy R and Leisinger T. Dual role for N-2-acetylornithine 5-aminotransferase from Pseudomonas aeruginosa in arginine biosynthesis and arginine catabolism. J Bacteriol 122:799-809 (1975) PMID:238949
